Pathway: glycolysis
Organism: Nitrosomonas europaea (strain ATCC 19718 / CIP 103999 / KCTC 2705 / NBRC 14298)

Class: Carbohydrate degradation

Sub-pathway: D-glyceraldehyde 3-phosphate and glycerone phosphate from D-glucose
Step 2 of 4: Glucose-6-phosphate isomerase, gene pgi (NE2263), UniProt Q82SP4, EC 5.3.1.9
  alpha-D-glucose 6-phosphate = beta-D-fructose 6-phosphate [RHEA:11816]
  Location: Cytoplasm
  Function: Catalyzes the reversible isomerization of glucose-6-phosphate to fructose-6-phosphate.
  Evidence for the pathway: by sequence model

Sub-pathway: D-glyceraldehyde 3-phosphate from glycerone phosphate
Step 1 of 1: Triosephosphate isomerase, gene tpiA (NE1779), UniProt Q82TU1, EC 5.3.1.1
  D-glyceraldehyde 3-phosphate = dihydroxyacetone phosphate [RHEA:18585]
  Location: Cytoplasm
  Evidence for the pathway: by sequence model

Sub-pathway: pyruvate from D-glyceraldehyde 3-phosphate
Step 2 of 5: Phosphoglycerate kinase, gene pgk (NE0326), UniProt Q82XE8, EC 2.7.2.3
  (2R)-3-phosphoglycerate + ATP = (2R)-3-phospho-glyceroyl phosphate + ADP [RHEA:14801]
  Location: Cytoplasm
  Evidence for the pathway: by sequence model
Step 3 of 5: 2,3-bisphosphoglycerate-dependent phosphoglycerate mutase 1, gene gpmA1 (NE0178), UniProt Q82XS4, EC 5.4.2.11
  (2R)-2-phosphoglycerate = (2R)-3-phosphoglycerate [RHEA:15901]
  Evidence for the pathway: by sequence model
Step 3 of 5: 2,3-bisphosphoglycerate-dependent phosphoglycerate mutase 2, gene gpmA2 (NE1780), UniProt Q82TU0, EC 5.4.2.11
  (2R)-2-phosphoglycerate = (2R)-3-phosphoglycerate [RHEA:15901]
  Evidence for the pathway: by sequence model
Step 4 of 5: Enolase, gene eno (NE1044), UniProt O85348, EC 4.2.1.11
  (2R)-2-phosphoglycerate = phosphoenolpyruvate + H2O [RHEA:10164]
  Cofactors: Mg(2+)
  Location: Cytoplasm. Secreted. Cell surface
  Function: Catalyzes the reversible conversion of 2-phosphoglycerate (2-PG) into phosphoenolpyruvate (PEP). It is essential for the degradation of carbohydrates via glycolysis.
  Evidence for the pathway: by sequence model
